1-(4-((2-(2-aminopyrimidin-5-yl)-7-methyl-4-morpholinothieno(3,2-d)pyrimidin-6-yl)methyl)piperazin-1-yl)-2-hydroxypropan-1-one
Mus musculus, Comparative Toxicogenomics Database, MeSH C569670

Interactions in context:
- ABCB1A protein results in increased transport of 1-(4-((2-(2-aminopyrimidin-5-yl)-7-methyl-4-morpholinothieno(3,2-d)pyrimidin-6-yl)methyl)piperazin-1-yl)-2-hydroxypropan-1-one (PMID 22696419)
- ABCB1B protein results in increased transport of 1-(4-((2-(2-aminopyrimidin-5-yl)-7-methyl-4-morpholinothieno(3,2-d)pyrimidin-6-yl)methyl)piperazin-1-yl)-2-hydroxypropan-1-one (PMID 22696419)
- ABCG2 protein results in increased transport of 1-(4-((2-(2-aminopyrimidin-5-yl)-7-methyl-4-morpholinothieno(3,2-d)pyrimidin-6-yl)methyl)piperazin-1-yl)-2-hydroxypropan-1-one (PMID 22696419)
